Protein network analysis of the overexpressed genes in the TLR non-responsive patient cells
Functional Toll-Like Receptors (TLRs) Are Expressed by a Majority of Primary Human Acute Myeloid Leukemia Cells and Inducibility of the TLR Signaling Pathway Is Associated with a More Favorable Phenotype. Annette K. Brenner, et al. Cancers (Basel). 2019 Jul;11(7):973. PMC6678780, F4

Protein network analysis of the overexpressed genes in the TLR non-responsive patient cells. For clarity, the figure only contains proteins that are interrelated with at least two other proteins. Red and blue color correspond to the GO-terms “chromatin modification” and “cellular protein modification process”, respectively. Groups of proteins with identical functions (E3 ubiquitin ligases, green) or that are part of the same protein complexes (polycomb, blue; SWI/SNF, red) are highlighted.

Text mining of the figure suggests these Homo sapiens genes: USP24, WDR33, KLHL3, RNF19A, SIAH1, FBXW9, PCNT, MLLT11, ANKRD36, ANAPC1, MYL5, ANKRD36C, COMMD3, BMI1, SCMH1, MYL6B, NKTR, EXOC7, ASXL1, EZH2, ILF3, ZNF521, ZNF219, PKD2, MIS18BP1, RBBP4, ZMYM3, MZF1, DCAF8, DDB1, NUMA1, KAT6B, SMARCC1, BCL7A, BRWD1, MED12, PHIP, ARID2, SMARCD1, SETD2, CHD9, MDC1, SNRNP200, CHD8, BABAM1, UBL5, CBX2
Text mining of the figure suggests these Mus musculus genes: Usp24, Wdr33, Klhl3, Rnf19a, Fbxw9, Pcnt, Mllt11, Ankrd48, Anapc1, Commd3, Bmi1, Scmh1, Myl6b, Nktr, Exoc7, Asxl1, Ezh2, Ilf3, Pkd2, Mis18bp1, Rbbp4, Zmym3, Mzf1, Dcaf8, Ddb1, Numa1, Kat6b, Smarcc1, Bcl7a, Brwd1, Med12, Phip, Arid2, Smarcd1, Setd2, Chd9, Mdc1, Snrnp200, Chd8, Babam1, Ubl5, Cbx2
